Agxt2 (MGI:MGI:2146052)
Organism: Mus musculus
Type: Gene Ontology causal activity model

Other statements:
- Agxt2 (located in mitochondrion) [PMID 18614015]